Adenylate Cyclase Toxin
Mus musculus, Comparative Toxicogenomics Database, MeSH D037361

Adenylate Cyclase Toxin results in increased expression of protein:
- Cd80, Cd86, Il5 (PMID 14977963)

Interactions in context:
- Polymyxin B inhibits the reaction [Adenylate Cyclase Toxin results in increased expression of CD80 protein] (PMID 14977963)
- Polymyxin B inhibits the reaction [Adenylate Cyclase Toxin results in increased expression of CD86 protein] (PMID 14977963)
- Adenylate Cyclase Toxin promotes the reaction [Lipopolysaccharides results in increased expression of IL10 protein] (PMID 14977963)
- Polymyxin B inhibits the reaction [Adenylate Cyclase Toxin results in increased expression of IL10 protein] (PMID 14977963)
- Adenylate Cyclase Toxin inhibits the reaction [Lipopolysaccharides results in increased expression of [IL12A protein binds to IL12B protein]] (PMID 14977963)
- Adenylate Cyclase Toxin promotes the reaction [Lipopolysaccharides results in increased expression of IL6 protein] (PMID 14977963)
- Adenylate Cyclase Toxin inhibits the reaction [Lipopolysaccharides results in increased expression of TNF protein] (PMID 14977963)
